# Diatoxanthin
KEGG compound C19920
Also called: all-trans-Diatoxanthin

## Properties
- Formula: C40H54O2
- Exact mass: 566.4124
- Mol weight: 566.85

## Classification
- Lipids > PR  Prenol lipids > PR01 Isoprenoids > PR0107 C40 isoprenoids (tetraterpenes)

## Cross-references
- CAS: 31063-73-7
- PubChem: 135626386
- ChEBI: 181837
- LIPIDMAPS: LMPR01070054
- KNApSAcK: C00022863
- PDB-CCD: ET4[PDBj]
